Participants:
- D-galactose [D-galactopyranose] (outside): CHEBI:4139; formula C6H12O6, charge 0; SMILES OC[C@H]1OC(O)[C@H](O)[C@@H](O)[C@H]1O
- 2 x Na(+) [sodium(1+)] (outside): CHEBI:29101; formula Na, charge 1; SMILES [Na+]
- D-galactose [D-galactopyranose] (inside): CHEBI:4139; formula C6H12O6, charge 0; SMILES OC[C@H]1OC(O)[C@H](O)[C@@H](O)[C@H]1O
- 2 x Na(+) [sodium(1+)] (inside): CHEBI:29101; formula Na, charge 1; SMILES [Na+]
Reaction SMILES (left to right): OC[C@H]1OC(O)[C@H](O)[C@@H](O)[C@H]1O.[Na+].[Na+]>>OC[C@H]1OC(O)[C@H](O)[C@@H](O)[C@H]1O.[Na+].[Na+]
Status: approved, transport across a membrane, chemically balanced.

Enzymes curated in Swiss-Prot (6 proteins, 6 organisms):
- Homo sapiens (Human): SLC5A1, Sodium/glucose cotransporter 1 (P13866; physiological direction left-to-right; experimental; PMID:34880492, PMID:35077764, PMID:20980548)
- Mus musculus (Mouse): Slc5a1, Sodium/glucose cotransporter 1 (Q8C3K6; physiological direction left-to-right; by similarity)
- Oryctolagus cuniculus (Rabbit): SLC5A1, Sodium/glucose cotransporter 1 (P11170; physiological direction left-to-right; by similarity)
- Ovis aries (Sheep): SLC5A1, Sodium/glucose cotransporter 1 (P53791; physiological direction left-to-right; by similarity)
- Rattus norvegicus (Rat): Slc5a1, Sodium/glucose cotransporter 1 (P53790; physiological direction left-to-right; by similarity)
- Sus scrofa (Pig): SLC5A1, Sodium/glucose cotransporter 1 (P26429; physiological direction left-to-right; by similarity)

Literature: PMID:20980548, PMID:7537337, PMID:35077764

These participants make up RHEA:70499: D-galactose(out) + 2 Na(+)(out) = D-galactose(in) + 2 Na(+)(in)
